a2ml (ZFIN:ZDB-GENE-090212-1)
GO-CAM causal activity model. Organism: Danio rerio.

Annotated activities:
- a2m2e acts causally upstream of or within liver development [mutant phenotype: PMID 19011686]